Enzyme: (+)-larreatricin hydroxylase
EC 1.14.99.47
Class: Oxidoreductases > Acting on paired donors, with incorporation or reduction of molecular oxygen > Miscellaneous
Systematic name: (+)-larreatricin:oxygen 3'-hydroxylase

Reaction
* (+)-larreatricin + reduced acceptor + O2 = (+)-3'-hydroxylarreatricin + acceptor + H2O

Reactions in KEGG
* (+)-Larreatricin + Oxygen + Reduced acceptor <=> (+)-3'-Hydroxylarreatricin + Acceptor + H2O (R10193)

Substrates
* (+)-larreatricin; reduced acceptor; O2

Products
* (+)-3'-hydroxylarreatricin; acceptor; H2O

Comment
* Isolated from the plant Larrea tridentata (creosote bush). The enzyme has a strong preference for the 3' position of (+)-larreatricin.

Orthologs
* (+)-larreatricin hydroxylase (K29184)

History
* EC 1.14.99.47 created 2012

References
* Cho MH et al. (+)-Larreatricin hydroxylase, an enantio-specific polyphenol oxidase from the creosote bush (Larrea tridentata). Proc Natl Acad Sci U S A 100:10641-6 (2003) PMID:12960376
